5-O-beta-D-Mycaminosyltylonolide (cpd08799) in ModelSEED biochemistry

formula C31H52NO10, charge 1, mass 598.0; SMILES CC[C@H]1OC(=O)C[C@@H](O)[C@H](C)[C@@H](O[C@@H]2O[C@H](C)[C@@H](O)[C@H]([NH+](C)C)[C@H]2O)[C@@H](CC=O)C[C@@H](C)C(=O)/C=C/C(C)=C/[C@@H]1CO; InChIKey WGUJDBLMJBJUQU-VKRLOHBMSA-O

Synonyms: (4R,5S,6S,7R,9R,11E,13E,15R,16R)-16-ethyl-4-hydroxy-15-(hydroxymethyl)-5,9,13-trimethyl-2,10-dioxo-7-(2-oxoethyl)oxacyclohexadeca-11,13-dien-6-yl 3,6-dideoxy-3-(dimethylazaniumyl)-beta-D-glucopyranoside; 5-O-beta-mycaminosyltylonolide

KEGG C12002; MetaCyc CPD-15944; ChEBI 76804

Formed in:
- NADPH + O2 + 5-O-beta-D-Mycaminosyltylactone => H2O + NADP + 5-O-beta-D-Mycaminosyltylonolide (rxn04310)
- 3 NADPH + 3 O2 + 3 H+ + 5-O-beta-D-Mycaminosyltylactone => 4 H2O + 3 NADP + 5-O-beta-D-Mycaminosyltylonolide (rxn15616)
- NADPH + O2 + H+ + 20-Oxo-5-O-beta-mycaminosyltylactone => H2O + NADP + 5-O-beta-D-Mycaminosyltylonolide (rxn40402, EC 1.14.13.186)
- O2 + 2 H+ + 2 Reduced-ferredoxins + 20-Oxo-5-O-beta-mycaminosyltylactone <=> H2O + 5-O-beta-D-Mycaminosyltylonolide + 2 Oxidized-ferredoxins (rxn42122, EC 1.14.15.34)
- O2 + 2 H+ + 20-Oxo-5-O-beta-mycaminosyltylactone + 2 reduced [2Fe-2S]-[ferredoxin] <=> H2O + 5-O-beta-D-Mycaminosyltylonolide + 2 oxidized [2Fe-2S]-[ferredoxin] (rxn49629)
Consumed in:
- dTDP-6-deoxy-D-allose + 5-O-beta-D-Mycaminosyltylonolide <=> H+ + dTDP + Demethyllactenocin (rxn04312, EC 2.4.1.317)
- dTDP-6-deoxy-D-allose + 5-O-beta-D-Mycaminosyltylonolide <=> H+ + dTDP + demethyllactenocin (rxn48982)